Type: protein
Organism: Homo sapiens

Curated causal relations that act on it:
- PTH (Parathyroid hormone) up-regulates [this protein] by binding.
  Evidence (PMID 11861531; Homo sapiens, brain, kidney): Pth was shown to efficiently activate the human type 2 pth receptor (pth2 receptor)
- PTH2 (Tuberoinfundibular peptide of 39 residues) up-regulates [this protein] by binding.
  Evidence (PMID 11861531; Homo sapiens, brain, kidney): Subsequent efforts led to the isolation and definition of the primary structure of a novel peptide, referred to as tip39, from bovine hypothalamus and the synthetic peptide was shown to efficiently activate human, rat, and zebrafish pth2 receptors
- Tuberoinfundibular peptide of 39 residues (small molecule) up-regulates the activity of [this protein] by chemical activation.
  Evidence (PMID 31160049; Homo sapiens, HEK-293A cell; Ligand-GPCR dataset): Here we systematically quantified ligand-induced interactions between 148 GPCRs and all 11 unique G alpha subunit C-termini. For each receptor, we probed chimeric G alpha subunit activation via a transforming growth factor-alpha (TGF alpha) shedding response in HEK293 cells lacking endogenous Gq/11- and G12/13- signaling.   We defined positive coupling if any member of the subfamily scored LogRAi ≥ -1 and negative coupling if all of the members scored LogRAi < -1 (Figure 3A-B). ROC analysis gives AUC = 0.78 (Figure S4A) when considering high-confidence known coupling data and suggested a threshold of LogRAi ≥ -1.0 for defining true couplings.   The score associated to this interaction has a LogRAi ≥ -1.0.

Regulated entity: PTH2R
Identifier: P49190
Protein name: Parathyroid hormone 2 receptor